Organism: Bacillus cereus (strain 03BB102)

Sub-pathway: chorismate from D-erythrose 4-phosphate and phosphoenolpyruvate
Step 2 of 7: 3-dehydroquinate synthase, gene aroB (BCA_1576), UniProt C1EN14, EC 4.2.3.4
  7-phospho-2-dehydro-3-deoxy-D-arabino-heptonate = 3-dehydroquinate + phosphate [RHEA:21968]
  Cofactors: Co(2+), Zn(2+), NAD(+)
  Location: Cytoplasm
  Evidence for the pathway: by sequence model
Step 3 of 7: 3-dehydroquinate dehydratase, gene aroQ (BCA_4307), UniProt C1ERS1, EC 4.2.1.10
  3-dehydroquinate = 3-dehydroshikimate + H2O [RHEA:21096]
  Evidence for the pathway: by sequence model
Step 4 of 7: Shikimate dehydrogenase (NADP(+)), gene aroE (BCA_4445), UniProt C1ESM8, EC 1.1.1.25
  shikimate + NADP(+) = 3-dehydroshikimate + NADPH + H(+) [RHEA:17737]
  Function: Involved in the biosynthesis of the chorismate, which leads to the biosynthesis of aromatic amino acids. Catalyzes the reversible NADPH linked reduction of 3-dehydroshikimate (DHSA) to yield shikimate (SA).
  Evidence for the pathway: by sequence model
Step 5 of 7: Shikimate kinase, gene aroK (BCA_4344), UniProt C1ERV8, EC 2.7.1.71
  shikimate + ATP = 3-phosphoshikimate + ADP + H(+) [RHEA:13121]
  Cofactors: Mg(2+)
  Location: Cytoplasm
  Function: Catalyzes the specific phosphorylation of the 3-hydroxyl group of shikimic acid using ATP as a cosubstrate.
  Evidence for the pathway: by sequence model
Step 6 of 7: 3-phosphoshikimate 1-carboxyvinyltransferase, gene aroA (BCA_3025), UniProt C1EYX7, EC 2.5.1.19
  3-phosphoshikimate + phosphoenolpyruvate => 5-O-(1-carboxyvinyl)-3-phosphoshikimate + phosphate [RHEA:21256]
  Location: Cytoplasm
  Function: Catalyzes the transfer of the enolpyruvyl moiety of phosphoenolpyruvate (PEP) to the 5-hydroxyl of shikimate-3-phosphate (S3P) to produce enolpyruvyl shikimate-3-phosphate and inorganic phosphate.
  Evidence for the pathway: by sequence model

Pathway: chorismate biosynthesis (metabolic intermediate biosynthesis) in Bacillus cereus (strain 03BB102).
